CDC14A
Organism: Homo sapiens
Modification: dephosphorylation
Protein name: Dual specificity protein phosphatase CDC14A

Substrates and sites (the sources may list a subunit or partner of the modifying enzyme):
- CDC25A: Ser116 [DEPOD; PMID 17172867]; Ser321 [DEPOD; PMID 17172867]
- IREB2: Ser157 [DEPOD; PMID 18574241]
- KIF23: Thr8 [DEPOD; PMID 15282614]; Thr450 [DEPOD; PMID 15282614]
- KMT5A: Ser100 [DEPOD, SIGNOR; PMID 20966048]
- MAPK6: Ser684 [SIGNOR; PMID 20236090]; Ser688 [SIGNOR; PMID 20236090]; Thr698 [DEPOD, SIGNOR; PMID 20236090]; Ser705 [SIGNOR; PMID 20236090]
- SIRT2: Ser368 [DEPOD, SIGNOR; PMID 17488717]
- TP53: Ser315 [DEPOD, HPRD, SIGNOR; PMID 10644693]
- WEE1: Ser123 [SIGNOR; PMID 23051732]; Ser139 [SIGNOR; PMID 23051732]